Protein-N-Nprime-omega-dimethyl-arginine (cpd36592) in ModelSEED biochemistry

formula C8H18N4OR2, charge 2; SMILES *[NH2+][C@@H](CCCN/C(NC)=[NH+]\C)C(*)=O

Synonyms: N(omega),N(omega)'-dimethyl-L-arginine residue; [protein]-N6,N'6-dimethyl-L-arginine; [protein]-NG,N'G-dimethyl-L-arginine; [protein]-symmetric dimethylarginine; a [protein]-Nomega,N'omega-dimethyl-L-arginine

MetaCyc Protein-N-Nprime-omega-dimethyl-arginine; ChEBI 88221

Formed in:
- S-Adenosyl-L-methionine + Cytochrome-c-N-O-methyl-arginines <=> S-Adenosyl-homocysteine + H+ + Protein-N-Nprime-omega-dimethyl-arginine (rxn44983)
- 2 S-Adenosyl-L-methionine + Protein-L-Arginines <=> 2 S-Adenosyl-homocysteine + 2 H+ + Protein-N-Nprime-omega-dimethyl-arginine (rxn45142, EC 2.1.1.320)
Consumed in:
- 2 O2 + 2 2-Oxoglutarate + Protein-N-Nprime-omega-dimethyl-arginine <=> 2 CO2 + 2 Succinate + 2 Formaldehyde + Protein-L-Arginines (rxn58423)
- O2 + 2-Oxoglutarate + Protein-N-Nprime-omega-dimethyl-arginine <=> CO2 + Succinate + Formaldehyde + Cytochrome-c-N-O-methyl-arginines (rxn59080)